Possible mechanism for the antagonistic effect of Lpp and RNA in innate immune stimulation in monocytes and macrophages
Lipoproteins of Gram-Positive Bacteria: Key Players in the Immune Response and Virulence. Minh Thu Nguyen, et al. Microbiol Mol Biol Rev. 2016 Sep;80(3):891-903. PMC4981669, F5

Possible mechanism for the antagonistic effect of Lpp and RNA in innate immune stimulation in monocytes and macrophages. The induction of IFN-β production by whole bacteria in human primary monocytes and monocyte-derived macrophages (MDMs) is triggered by S. aureus RNA sensed by TLR7 and TLR8, which activates the TAK1-IKKβ-IRF5 signaling pathway. TLR2 activation by Lpp suppresses the RNA-induced production of IFN-β. As both TLR2 and TLR8 use the same adaptor molecule MyD88 in TAK1-dependent and TAK1-independent pathways, a depletion of MyD88 is the consequence (). Another explanation for TLR2's overruling the TLR8 signaling is their different locations; Lpp can immediately activate TLR2 at the host cell surface, while TLR8 activation usually affords phagocytosis and phagolysosomally mediated release of RNA, which is unfavorable in the competition for MyD88. IKKβ, a serine kinase which plays a key role in the NF-κB signaling pathway by phosphorylating inhibitors in the inhibitor/NF-κB complex; IRF5, interferon regulatory factor 5; Lpp, lipoproteins/lipopeptides; MyD88, myeloid differentiation primary response protein 88; NF-κB, nuclear factor kappa-light-chain enhancer; ssRNA, single-strand RNA; TAK1, ubiquitin-dependent kinase of MKK and IKK. TLR7 and TLR8 are activated by ribonucleoside analogs.

Candidate Homo sapiens genes, from OCR of the figure and alias matching: LPP, TLR1, TLR2, TLR6, MYD88, IRF5, TLR8, TLR7, IL18, TNF
